Polyamines as mediators of APC-dependent intestinal carcinogenesis and cancer chemoprevention
Polyamines as mediators of APC-dependent intestinal carcinogenesis and cancer chemoprevention. Nathaniel S. Rial, et al. Essays Biochem. ;46:111-124. PMC3574816, F1

The WNT pathway in a normal, adult, colonic epithelial cell is depicted on the left-hand side of the Figure. On the basolateral portion of the cell the WNT receptor is activated and transmits the signal intracellularly to the APC, GSK-3β and β-catenin complex. GSK-3β phosphorylates β-catenin, marking it for proteosomal degradation. The WNT pathway in carcinogenesis is depicted on the right-hand side of the Figure. The WNT receptor may be activated and transmission of the signal intracellularly may occur, but inactivation of β-catenin by GSK-3β does not. Cytoplasmic accumulation of β-catenin leads to its nuclear translocation and binding with its cognate partner TCF/LEF. This heterodimerization regulates genes through transcription, notably of MYC.

Text mining of the figure suggests these Homo sapiens genes: CTNNB1, GSK3B, APC
